Ether Lipid Metabolism (SMP0002391, PW002492)

Organism: Saccharomyces cerevisiae
Category: Metabolite Pathway / Metabolic

Summary:
The metabolism of ether lipids can begin with 1-O-Hexadecyl-2-O-acetyl-sn-glycerol and citicoline reacting through a CPT1 resulting in the release of CMP, 2-acetyl-1-alkyl-sn-glycerol-3-phosphocholine (PAF), in this case, a 2-acetyl-1-hexadecyl-sn-glycero-3-phosphocholine. The latter compound reacts with a cytidine monophosphate through a platelet-activating factor acetylhydrolase IB subunit alpha resulting in the release of acetic acid, hydrogen ion and lysoPAF. The latter compound can react with a palmitic acid reacting with TAG lipase / steryl ester hydrolase / phospholipase A2 / LPA acyltransferase resulting in the release of water and 1-O-Palmityl-2-palmitoyl-rac-glycero-3-phosphocholine. The latter compound can also be generated by 1-O-Hexadecyl-2-palmitoyl-sn-glycerol reacting with citicoline through a diacylglycerol cholinephosphotransferase resulting in the release of 1-O-Palmityl-2-palmitoyl-rac-glycero-3-phosphocholine and Cytidine monophosphate. 1-O-Hexadecyl-2-palmitoyl-sn-glycerol reacts with CDP-Ethanolamine through a bifunctional diacylglycerol cholinephosphotransferase/ethanolaminephosphotransferase resulting in the release of 1-hexadecyl-2-palmitoyl-glycero-3-phosphoethanolamine and Cytidine monophosphate

Reactions and transport:
1. CDP-Choline + 1-O-Hexadecyl-2-O-acetyl-sn-glycerol => Cytidine monophosphate + 2-O-acetyl-1-O-hexadecyl-sn-glycero-3-phosphocholine; catalyst: diacylglycerol cholinephosphotransferase (CPT1); EC 2.7.8.2
2. Cytidine monophosphate + 2-O-acetyl-1-O-hexadecyl-sn-glycero-3-phosphocholine => Hydrogen Ion + Lyso-PAF C-16 + Acetic acid; catalyst: platelet-activating factor acetylhydrolase IB subunit alpha (PAC1)
3. Palmitic acid + Lyso-PAF C-16 <=> Water + 1-O-Palmityl-2-palmitoyl-rac-glycero-3-phosphocholine; catalyst: Lipase 4 (TGL4); EC 3.1.1.3
4. 1-O-Hexadecyl-2-palmitoyl-sn-glycerol + CDP-Choline => Cytidine monophosphate + 1-O-Palmityl-2-palmitoyl-rac-glycero-3-phosphocholine; catalyst: diacylglycerol cholinephosphotransferase (CPT1)
5. CDP-Ethanolamine + 1-O-Hexadecyl-2-palmitoyl-sn-glycerol => Cytidine monophosphate + 1-hexadecyl-2-palmitoyl-glycero-3-phosphoethanolamine; catalyst: Ethanolaminephosphotransferase 1 (EPT1); EC 2.7.8.1

Proteins:
Ethanolaminephosphotransferase 1 (EPT1, Q9C0D9); Lipase 4 (TGL4, P36165); diacylglycerol cholinephosphotransferase (CPT1, P17898); platelet-activating factor acetylhydrolase IB subunit alpha (PAC1, P39946)

Metabolites:
1-O-Hexadecyl-2-O-acetyl-sn-glycerol; 1-O-Hexadecyl-2-palmitoyl-sn-glycerol; 1-O-Palmityl-2-palmitoyl-rac-glycero-3-phosphocholine; 1-hexadecyl-2-palmitoyl-glycero-3-phosphoethanolamine; 2-O-acetyl-1-O-hexadecyl-sn-glycero-3-phosphocholine; Acetic acid; CDP-Choline; CDP-Ethanolamine; Cytidine monophosphate; Hydrogen Ion; Lyso-PAF C-16; Palmitic acid; Water

References:
PMID 26476454, PMID 10592173, PMID 2153142, PMID 8619318, PMID 1847919, PMID 9153759, PMID 9201714, PMID 8896271, PMID 8203164, PMID 8196765, PMID 24374639, PMID 12775843, PMID 11214970, PMID 17132865